Pcdh12 (MGI:MGI:1855700)
Organism: Mus musculus
Type: Gene Ontology causal activity model

Annotated activities:
- Pcdh12 acts causally upstream of or within homophilic cell-cell adhesion [PMID 9651350]
- Pcdh12 acts causally upstream of or within glycogen metabolic process [PMID 18477666]
- Pcdh12 acts causally upstream of or within labyrinthine layer development (results in development of extraembryonic component) [PMID 18477666]
- Pcdh12 acts causally upstream of or within calcium-dependent cell-cell adhesion [PMID 9651350]
Other statements:
- Pcdh12 (located in cell-cell junction (part of glycogen accumulating cell; part of extraembryonic component)) [PMID 16269175]
- Pcdh12 (located in cell-cell junction) [PMID 9651350]
- Pcdh12 (located in plasma membrane) [PMID 9651350]